Possible Homo sapiens genes, matched automatically to the figure's text: PTN, TLR4, ALK, FYN

Caption: Proposed mechanisms of the effect of Ptn overexpression (A) and the pharmacological inhibition of RPTPβ/ζ with MY10 (B) on some of the principal signaling pathways implicated in ethanol and/or LPS acute response in adolescent mice. The different significant effects found are discernible by color; red: Ptn overexpression effects (Ptn+/+ Veh+Sal vs. Ptn-Tg Veh+Sal); light green: Ptn overexpression on LPS actions (Ptn-Tg Veh+Sal vs. Ptn-Tg Veh+LPS); blue: Ptn overexpression on EtOH actions (Ptn-Tg Veh+Sal vs. Ptn-Tg Veh+EtOH); yellow: RPTPβ/ζ inhibition effects (Ptn+/+ MY10+Sal vs. Ptn+/+ Veh+Sal), dark green: RPTPβ/ζ inhibition effects on LPS actions (Ptn+/+ MY10+Sal vs. Ptn+/+ MY10+LPS). Symbols are combined with the colors. ↑↓ for significant effect found in both sexes; ▲▼ for effect found only in one sex; for expected downregulation and for expected upregulation.
Paper: Implication of the PTN/RPTPβ/ζ Signaling Pathway in Acute Ethanol Neuroinflammation in Both Sexes: A Comparative Study with LPS. María Rodríguez-Zapata, et al. Biomedicines. 2023 May;11(5). PMC10215719, F7
Pathway figure: Proposed mechanisms of the effect of Ptn overexpression (A) and the pharmacological inhibition of RPTPB/ζ with MY10 (B) on some of the principal signaling pathways implicated in ethanol and/or LPS acute response in adolescent mice
